A lipid-related gene of Rattus norvegicus (LIPID MAPS Proteome Database).

KEGG pathways: Glycosphingolipid biosynthesis - lacto and neolacto series; Glycosphingolipid biosynthesis, lacto-series, LacCer => Lc4Cer; Metabolic pathways
GO function: UDP-galactose:beta-N-acetylglucosamine beta-1,3-galactosyltransferase activity (IEA)
GO process: oligosaccharide biosynthetic process (IEA); protein glycosylation (IEA)
GO component: Golgi apparatus (IEA); integral component of membrane (IEA)
Domains: Glycosyl transferase, family 31

The entry described above is B3galt2, UDP-Gal:betaGlcNAc beta 1,3-galactosyltransferase, polypeptide 2 (Rattus norvegicus).